# CDK9
Organism: Homo sapiens

Complexes listed under this subunit:
CDK9, MLLT1, DOT1L [KEGG-MEDICUS]
MLLT3, CDK9, DOT1L [KEGG-MEDICUS]
CCNT1 x3, CDK9 x3, AFF4 x3 [PDB; PDB:4imy]
AEP complex: CCNT1, CDK9, AFF1, MLLT1, AFF4 [SIGNOR]
P-TEFb.4 complex: CCNK, CDK9 [CORUM, Compleat; PMID 10574912]
CDK9-IL6ST complex: IL6ST, CDK9 [CORUM, Compleat; PMID 12386808]
7SK RNP complex: CCNT1, HEXIM1, CDK9, LARP7 [CORUM; PMID 18483487]
HT_DM_Cluster223: CCNT1, CCNT2, CDK9 [Compleat, SPIKE; PMID 22036573]
P-TEFb-SKP2 complex: CCNT1, CDK9, SKP2 [CORUM, Compleat; PMID 11689688]
CCNT1- CDK9-GRN complex: CCNT1, GRN, CDK9 [CORUM, Compleat; PMID 12588988]
carboxy-terminal domain protein kinase complex: CCNK, CDK9, CDK13, CDK12 [Compleat; PMID 7565723]
P-TEFb-7SKRNA-HEXIM1 complex: CCNT1, HEXIM1, CDK9 [CORUM, Compleat; PMID 9499409, 14580347, 12832472, 16109377]
Transcription elongation factor complex (SUPT5H, CDK9, CCNT1): SUPT5H, CCNT1, CDK9 [CORUM, Compleat; PMID 11145967]
AFF4 super elongation complex (SEC): ELL2, CCNT1, CCNT2, MLLT3, CDK9, AFF1, ELL, MLLT1, EAF1, ELL3, AFF4 [CORUM; PMID 20159561]
P-TEFb.2 complex: CCNT2, CDK9 [CORUM, Compleat, ComplexPortal, hu.MAP2; PMID 24050178, 18513937, 9499409, 10866664, 16109376, 12494448, 10733565, 14755292]
P-TEFb: CCNT1, CDK9 [CORUM, Compleat, ComplexPortal, PDB, SIGNOR, hu.MAP2; PMID 24050178, 18566585, 18513937, 9499409, 10866664, 10574912, 16109376, 12494448, 10733565, 14755292; PDB:3blh, PDB:6z45, PDB:3mi9, PDB:3tnh, PDB:4imy, PDB:3blq, PDB:6w9e, PDB:4ec9]